Organism: Streptomyces coelicolor (strain ATCC BAA-471 / A3(2) / M145)

Sub-pathway: (S)-malate from fumarate
Step 1 of 1: Fumarate hydratase class II, gene fumC (SCO5042), UniProt Q9FBN6, EC 4.2.1.2
  (S)-malate = fumarate + H2O [RHEA:12460]
  Location: Cytoplasm
  Function: Involved in the TCA cycle. Catalyzes the stereospecific interconversion of fumarate to L-malate.
  Evidence for the pathway: by sequence model

Sub-pathway: succinate from succinyl-CoA (ligase route)
Step 1 of 1: Succinate--CoA ligase [ADP-forming] subunit beta 1, gene sucC1 (SCO4808), UniProt Q9KY56, EC 6.2.1.5
  succinyl-CoA + ADP + phosphate => succinate + ATP + CoA [RHEA:17661]
  succinyl-CoA + GDP + phosphate => GTP + succinate + CoA [RHEA:22120]
  Cofactors: Mg(2+)
  Function: Succinyl-CoA synthetase functions in the citric acid cycle (TCA), coupling the hydrolysis of succinyl-CoA to the synthesis of either ATP or GTP and thus represents the only step of substrate-level phosphorylation in the TCA. The beta subunit provides nucleotide specificity of the enzyme and binds the substrate succinate, while the binding sites for coenzyme A and phosphate are found in the alpha subunit.
  Evidence for the pathway: by sequence model
Step 1 of 1: Succinate--CoA ligase [ADP-forming] subunit beta 2, gene sucC2 (SCO6585), UniProt O87840, EC 6.2.1.5
  succinyl-CoA + ADP + phosphate => succinate + ATP + CoA [RHEA:17661]
  succinyl-CoA + GDP + phosphate => GTP + succinate + CoA [RHEA:22120]
  Cofactors: Mg(2+)
  Function: Succinyl-CoA synthetase functions in the citric acid cycle (TCA), coupling the hydrolysis of succinyl-CoA to the synthesis of either ATP or GTP and thus represents the only step of substrate-level phosphorylation in the TCA. The beta subunit provides nucleotide specificity of the enzyme and binds the substrate succinate, while the binding sites for coenzyme A and phosphate are found in the alpha subunit.
  Evidence for the pathway: by sequence model

Pathway: tricarboxylic acid cycle (carbohydrate metabolism) in Streptomyces coelicolor (strain ATCC BAA-471 / A3(2) / M145).
